EC 1.2.1.87: propanal dehydrogenase (CoA-propanoylating) (BRENDA)
Reaction: propanal + CoA + NAD+ = propanoyl-CoA + NADH + H+
Class: Oxidoreductases > Acting on the aldehyde or oxo group of donors > With NAD+ or NADP+ as acceptor
Synonyms: BphJ, CoA-acylating aldehyde dehydrogenase, coenzyme A-acylating aldehyde dehydrogenase, More, PduP, TTHB247
KEGG pathways: Benzoate degradation; Butanoate metabolism; Microbial metabolism in diverse environments; Phenylalanine metabolism; Propanoate metabolism; Pyruvate metabolism
MetaCyc pathways: (S)-propane-1,2-diol degradation; 1,2-propanediol biosynthesis from lactate (engineered); 2-aminoethylphosphonate degradation I; 2-deoxy-D-ribose degradation I; 2-deoxy-alpha-D-ribose 1-phosphate degradation; 2-hydroxypenta-2,4-dienoate degradation; L-threonine degradation IV; acetylene degradation (anaerobic); androstenedione degradation I (aerobic); ethanol degradation I; ethanolamine utilization; heterolactic fermentation; mixed acid fermentation; pyruvate fermentation to butanol I; pyruvate fermentation to butanol II (engineered); pyruvate fermentation to ethanol I; pyruvate fermentation to ethanol III; sulfoacetaldehyde degradation IV; superpathway of fermentation (Chlamydomonas reinhardtii); triethylamine degradation
BRENDA pathways: 3-phenylpropionate degradation; aerobic toluene degradation; androgen and estrogen metabolism; ethanol fermentation; propanol degradation; threonine metabolism

Protein in Paraburkholderia xenovorans: bphJ (Q79AF6) [Baker 2009]; studied in [Carere 2011]
Natural substrates and products in Paraburkholderia xenovorans: propanal + CoA + NAD+ -> propanoyl-CoA + NADH + H+ [Baker 2009]
Substrates and products in Paraburkholderia xenovorans: acetaldehyde + CoA + NAD+ -> acetyl-CoA + NADH + H+ [Baker 2009, Carere 2011]; acetaldehyde + CoA + NADP+ -> acetyl-CoA + NADPH + H+ (BphJ is able to utilize NAD+ and NADP+ with comparable kcat values, but the apparent Km-value for NAD+ is 16fold lower than for NADP+) [Baker 2009]; butyraldehyde + CoA + NAD+ -> butyryl-CoA + NADH + H+ [Baker 2009]; isobutyraldehyde + CoA + NAD+ -> isobutyryl-CoA + NADH + H+ [Baker 2009]; no activity with succinic semialdehyde and picolinaldehyde [Baker 2009]; pentaldehyde + CoA + NAD+ -> pentanoyl-CoA + NADH + H+ [Baker 2009]; propionaldehyde + CoA + NAD+ -> propanoyl-CoA + NADH + H+ [Baker 2009, Carere 2011]
Cofactors in Paraburkholderia xenovorans: NAD+ (BphJ is able to utilize NAD+ and NADP+ with comparable kcat values, but the apparent Km-value for NAD+ is 16fold lower than for NADP+) [Baker 2009]; NADP+ (BphJ is able to utilize NAD+ and NADP+ with comparable kcat values, but the apparent Km-value for NAD+ is 16fold lower than for NADP+) [Baker 2009]
KM in Paraburkholderia xenovorans: 0.0348 mM for NAD+ (app. Km-value with acetaldehyde as substrate, pH 8.0 and 25°C) [Baker 2009]; 0.561 mM for NADP+ (app. Km-value with acetaldehyde as substrate, pH 8.0 and 25°C) [Baker 2009]; 7.7 mM for Isobutyraldehyde (app. Km-value, pH 8.0 and 25°C, NAD+) [Baker 2009]; 23.1 mM for propionaldehyde (app. Km-value, pH 8.0 and 25°C, NAD+) [Baker 2009]; 23.6 mM for acetaldehyde (app. Km-value, pH 8.0 and 25°C, NAD+) [Baker 2009]; 31.7 mM for Butyraldehyde (app. Km-value, pH 8.0 and 25°C, NAD+) [Baker 2009]; 2-3 mM for propionaldehyde (wild-type protein, steady state, pH 8.0, 25°C) [Carere 2011]; 7.4 mM for acetaldehyde (I195L mutant, steady state, pH 8.0, 25°C) [Carere 2011]; 7.7 mM for propionaldehyde (I195L mutant, steady state, pH 8.0, 25°C) [Carere 2011]; 24 mM for acetaldehyde (wild-type protein, steady state, pH 8.0, 25°C) [Carere 2011]; 35 mM for acetaldehyde (I195F mutant, steady state, pH 8.0, 25°C) [Carere 2011]; 48 mM for propionaldehyde (I195F mutant, steady state, pH 8.0, 25°C) [Carere 2011]
kcat in Paraburkholderia xenovorans: 9.5 s-1 for Butyraldehyde (pH 8.0 and 25°C, NAD+) [Baker 2009]; 11.2 s-1 for Isobutyraldehyde (pH 8.0 and 25°C, NAD+) [Baker 2009]; 12.9 s-1 for NADP+ (with acetaldehyde as substrate, pH 8.0 and 25°C) [Baker 2009]; 14.1 s-1 for NAD+ (with acetaldehyde as substrate, pH 8.0 and 25°C) [Baker 2009]; 16.3 s-1 for propionaldehyde (pH 8.0 and 25°C, NAD+) [Baker 2009]; 17.2 s-1 for acetaldehyde (pH 8.0 and 25°C, NAD+) [Baker 2009]; 8.9 s-1 for propionaldehyde (I195F mutant, steady state, pH 8.0, 25°C) [Carere 2011]; 16 s-1 for acetaldehyde (I195F mutant, steady state, pH 8.0, 25°C) [Carere 2011]; 16.3 s-1 for propionaldehyde (wild-type protein, steady state, pH 8.0, 25°C) [Carere 2011]; 17.2 s-1 for acetaldehyde (wild-type protein, steady state, pH 8.0, 25°C) [Carere 2011]; 42 s-1 for acetaldehyde (I195L mutant, steady state, pH 8.0, 25°C) [Carere 2011]; 46 s-1 for propionaldehyde (I195L mutant, steady state, pH 8.0, 25°C) [Carere 2011]
kcat/KM in Paraburkholderia xenovorans: 0.076 mM-1 s-1 for pentaldehyde (app. Km-value, pH 8.0 and 25°C, NAD+) [Baker 2009]; 0.3 mM-1 s-1 for Butyraldehyde (app. Km-value, pH 8.0 and 25°C, NAD+) [Baker 2009]; 0.7 mM-1 s-1 for propionaldehyde (app. Km-value, pH 8.0 and 25°C, NAD+) [Baker 2009]; 0.73 mM-1 s-1 for acetaldehyde (app. Km-value, pH 8.0 and 25°C, NAD+) [Baker 2009]; 1.4 mM-1 s-1 for Isobutyraldehyde (app. Km-value, pH 8.0 and 25°C, NAD+) [Baker 2009]; 22.99 mM-1 s-1 for NADP+ (app. Km-value with acetaldehyde as substrate, pH 8.0 and 25°C) [Baker 2009]; 405.2 mM-1 s-1 for NAD+ (app. Km-value with acetaldehyde as substrate, pH 8.0 and 25°C) [Baker 2009]
Function in Paraburkholderia xenovorans: metabolism (enzyme forms a bifunctional complex with EC 4.1.3.43 (BphI), 4-hydroxy-2-oxohexanoate aldolase and is part of the polychlorinated biphenyl degradation pathway) [Baker 2009]; metabolism (enzyme is part of the BphI-BphJ-complex, an aldolase-dehydrogenase-complex from the polychlorinated biphenyl degradation pathway) [Carere 2011]
Variants in Paraburkholderia xenovorans: I195F (created by site-specific mutagenesis, no significant reduction of channeling efficiency of the enzyme complex toward acetaldehyde or propionaldehyde) [Carere 2011]; I195L (created by site-specific mutagenesis) [Carere 2011]
Subunits in Paraburkholderia xenovorans: heterotetramer (BphI-BphJ-complex, alpha2beta2, 2 * 32000 BphJ, 2 * 37000 BphI, estimated by gel filtration) [Baker 2009]
Molecular weight in Paraburkholderia xenovorans: 32000 Da (SDS-PAGE, in agreement with the predicted molecular mass calculated from amino acid sequence) [Baker 2009]; 37000 Da (BphI-BphJ-complex, alpha2beta2, 2 * 32000 BphJ, 2 * 37000 BphI, estimated by gel filtration) [Baker 2009]; 140000 Da (native molecular mass of the purified BphI-BphJ-complex, estimated by gel filtration) [Baker 2009]
Storage in Paraburkholderia xenovorans: purified enzyme can be stored at -80°C, without loss of activity for at least 12 months [Baker 2009]
Cloning in Paraburkholderia xenovorans: coexpression of bphI and bphJ in Escherichia coli using two compatible plasmids (pBTL4 and pET28a) yield soluble proteins [Baker 2009]; bphI and bphJ cloned into the plasmids pBTL4-T7 and pET28a [Carere 2011]
Purification in Paraburkholderia xenovorans: BphI and BphJ form a stable complex as they bind and coelute from Ni2+-NTA column, although only BphJ has the histidine tag. After purification, the N-terminal histidine tag of BphJ is proteolytically cleaved by thrombin digestion [Baker 2009]; BphI and BphJ form a stable complex as they bind and coelute from Ni2+-NTA column, after purification N-terminal histidine tag of BphJ is proteolytically cleaved by thrombin digestion [Carere 2011]
Names used in Paraburkholderia xenovorans: BphJ [Baker 2009, Carere 2011]

Protein in Thermus thermophilus: TTHB247 (Q53WH9) [Baker 2012]
Substrates and products in Thermus thermophilus: acetaldehyde + CoA + NAD+ -> acetyl-CoA + NADH + H+ [Baker 2012]; propionaldehyde + CoA + NAD+ -> propanoyl-CoA + NADH + H+ [Baker 2012]
KM in Thermus thermophilus: 5.5 mM for acetaldehyde (app. Km-value, single TTHB247, pH 8.0, 25°C) [Baker 2012]; 6.4 mM for propionaldehyde (app. Km-value, single TTHB247, pH 8.0, 25°C) [Baker 2012]; 9.4 mM for acetaldehyde (app. Km-value, TTHB247-BphI complex, pH 8.0, 25°C) [Baker 2012]; 9.6 mM for propionaldehyde (app. Km-value, TTHB247-BphI complex, pH 8.0, 25°C) [Baker 2012]; 15.4 mM for acetaldehyde (app. Km-value, TTHB246-TTHB247 complex, pH 8.0, 25°C) [Baker 2012]; 15.7 mM for acetaldehyde (app. Km-value, BphJ-TTHB246 complex, pH 8.0, 25°C) [Baker 2012]; 16.1 mM for propionaldehyde (app. Km-value, BphJ-TTHB246 complex, pH 8.0, 25°C) [Baker 2012]; 16.1 mM for propionaldehyde (app. Km-value, TTHB246-TTHB247 complex, pH 8.0, 25°C) [Baker 2012]; 23.1 mM for propionaldehyde (app. Km-value, BphJ-BphI complex, pH 8.0, 25°C) [Baker 2012]; 23.6 mM for acetaldehyde (app. Km-value, BphJ-BphI complex, pH 8.0, 25°C) [Baker 2012]
kcat in Thermus thermophilus: 2.2 s-1 for acetaldehyde (BphJ-TTHB246 complex, pH 8.0, 25°C) [Baker 2012]; 2.3 s-1 for propionaldehyde (BphJ-TTHB246 complex, pH 8.0, 25°C) [Baker 2012]; 2.6 s-1 for propionaldehyde (TTHB247-BphI complex, pH 8.0, 25°C) [Baker 2012]; 2.8 s-1 for acetaldehyde (TTHB247-BphI complex, pH 8.0, 25°C) [Baker 2012]; 3.5 s-1 for acetaldehyde (TTHB246-TTHB247 complex, pH 8.0, 25°C) [Baker 2012]; 3.6 s-1 for propionaldehyde (TTHB246-TTHB247 complex, pH 8.0, 25°C) [Baker 2012]; 7.4 s-1 for acetaldehyde (single TTHB247, pH 8.0, 25°C) [Baker 2012]; 8.4 s-1 for propionaldehyde (single TTHB247, pH 8.0, 25°C) [Baker 2012]; 16.3 s-1 for propionaldehyde (BphJ-BphI complex, pH 8.0, 25°C) [Baker 2012]; 17.2 s-1 for acetaldehyde (BphJ-BphI complex, pH 8.0, 25°C) [Baker 2012]
kcat/KM in Thermus thermophilus: 0.14 mM-1 s-1 for acetaldehyde (BphJ-TTHB246 complex, pH 8.0, 25°C) [Baker 2012]; 0.14 mM-1 s-1 for propionaldehyde (BphJ-TTHB246 complex, pH 8.0, 25°C) [Baker 2012]; 0.22 mM-1 s-1 for propionaldehyde (TTHB246-TTHB247 complex, pH 8.0, 25°C) [Baker 2012]; 0.23 mM-1 s-1 for acetaldehyde (TTHB246-TTHB247 complex, pH 8.0, 25°C) [Baker 2012]; 0.27 mM-1 s-1 for propionaldehyde (TTHB247-BphI complex, pH 8.0, 25°C) [Baker 2012]; 0.3 mM-1 s-1 for acetaldehyde (TTHB247-BphI complex, pH 8.0, 25°C) [Baker 2012]; 0.7 mM-1 s-1 for propionaldehyde (BphJ-BphI complex, pH 8.0, 25°C) [Baker 2012]; 0.73 mM-1 s-1 for acetaldehyde (BphJ-BphI complex, pH 8.0, 25°C) [Baker 2012]; 1.31 mM-1 s-1 for propionaldehyde (single TTHB247, pH 8.0, 25°C) [Baker 2012]; 1.35 mM-1 s-1 for acetaldehyde (single TTHB247, pH 8.0, 25°C) [Baker 2012]
Function in Thermus thermophilus: metabolism (together with TTHB246, EC 4.1.3.43, the enzyme forms a bacterial aldolase-dehydrogenase complex catalyzing the last steps in the meta cleavage pathway of aromatic hydrocarbon degradation) [Baker 2012]
Subunits in Thermus thermophilus: monomer (1 * 33000, SDS-PAGE, enzyme can form a stable heterotetrameric complex with TTHB246 in vitro, consisting of two aldolase and two dehydrogenase subunits) [Baker 2012]
Molecular weight in Thermus thermophilus: 33000 Da (estimated by SDS-PAGE, in agreement with predicted molecular mass calculated from amino acid sequences) [Baker 2012]; 33000 Da (native molecular mass of TTHB247, determined by static light scattering) [Baker 2012]; 40000 Da (native molecular mass of TTHB247, determined by gel filtration) [Baker 2012]; 137000 Da (molecular mass of BphI-TTHB247 chimeric complex, determined by static light scattering) [Baker 2012]; 142000 Da (native molecular mass of TTHB246-TTHB247 complex, determined by gel filtration) [Baker 2012]; 144000 Da (molecular mass of BphI-TTHB247 chimeric complex, determined by gel filtration) [Baker 2012]; 152000 Da (native molecular mass of TTHB246-TTHB247 complex, determined by static light scattering) [Baker 2012]
Thermal stability in Thermus thermophilus: 50 °C (half-life in complex with TTHB246 is 5.9 h) [Baker 2012]; 50 °C (half-life of chimeric BphI-TTHB247 complex is 0.54 h for BphI activity and 2.47 for TTHB247 activity) [Baker 2012]; 50 °C (half-life of single enzyme is 1.6 h) [Baker 2012]
Cloning in Thermus thermophilus: chimeric complexes of Burkholderia xenovorans and Thermus thermophilus enzymes, TTHB246-BphJ and BphI-TTHB247 created by coexpression of the relevant genes in Escherichia coli using separate expression plasmids [Baker 2012]; separate expression of TTHB247 in recombinant Escherichia coli [Baker 2012]
Purification in Thermus thermophilus: purified to homogeneity using Ni2+-NTA chromatography [Baker 2012]
Names used in Thermus thermophilus: TTHB247 [Baker 2012]

Protein in Listeria monocytogenes: A0A0E0UUX4 [Lan 2013]
Natural substrates and products in Listeria monocytogenes: acetyl-CoA + NADH + H+ <=> acetaldehyde + CoA + NAD+ (low activity) [Lan 2013]; butanoyl-CoA + NADH + H+ <=> butanal + CoA + NAD+ [Lan 2013]; propanoyl-CoA + NADH + H+ <=> propanal + CoA + NAD+ (best substrate) [Lan 2013]
Substrates and products in Listeria monocytogenes: acetyl-CoA + NADH + H+ <=> acetaldehyde + CoA + NAD+ (preferred substrate) [Lan 2013]; substrate chain length specificity of the enzyme is C2-C12, overview [Lan 2013]
Cofactors in Listeria monocytogenes: NADH [Lan 2013]
KM in Listeria monocytogenes: Michaelis-Menten kientics [Lan 2013]; 0.0717 mM for butanoyl-CoA (recombinant enzyme, pH 7.15, 30°C) [Lan 2013]; 0.0926 mM for acetyl-CoA (recombinant enzyme, pH 7.15, 30°C) [Lan 2013]
kcat in Listeria monocytogenes: 11.33 s-1 for acetyl-CoA (recombinant enzyme, pH 7.15, 30°C) [Lan 2013]; 11.99 s-1 for butanoyl-CoA (recombinant enzyme, pH 7.15, 30°C) [Lan 2013]
kcat/KM in Listeria monocytogenes: 122 mM-1 s-1 for acetyl-CoA (recombinant enzyme, pH 7.15, 30°C) [Lan 2013]; 167 mM-1 s-1 for butanoyl-CoA (recombinant enzyme, pH 7.15, 30°C) [Lan 2013]
Specific activity in Listeria monocytogenes: 17 µmol/min/mg (with butanoyl-CoA, pH 7.15, 30°C) [Lan 2013]
Function in Listeria monocytogenes: metabolism (the oxygen sensitivity of CoA-acylating aldehyde dehydrogenase appears to be a key limiting factor for cyanobacteria to produce alcohols through the CoA-dependent route) [Lan 2013]
pH optimum in Listeria monocytogenes: 7.15 (assay at) [Lan 2013]
Temperature optimum in Listeria monocytogenes: 30 °C (assay at) [Lan 2013]
Oxidation stability in Listeria monocytogenes: the enzyme is oxygen-tolerant [Lan 2013]
Cloning in Listeria monocytogenes: gene pduP, recombinant expression in Escherichia coli strain JCL166, strain JCL166 cannot grow anaerobically unless complemented by an exogenous fermentation pathway such as n-butanol biosynthesis. Recombinant coexpression of PduP with the enzymes of the n-butanol synthesis pathway in Synechococcus elongatus strain PCC 7942 results in autotrophic n-butanol production. PduP from Listeria monocytogenes produces more ethanol than n-butanol [Lan 2013]
Names used in Listeria monocytogenes: CoA-acylating aldehyde dehydrogenase [Lan 2013]; coenzyme A-acylating aldehyde dehydrogenase [Lan 2013]; PduP [Lan 2013]

Protein in Salmonella enterica: studied in [Lan 2013]
Natural substrates and products in Salmonella enterica: acetyl-CoA + NADH + H+ <=> acetaldehyde + CoA + NAD+ [Lan 2013]; butanoyl-CoA + NADH + H+ <=> butanal + CoA + NAD+ [Lan 2013]; propanoyl-CoA + NADH + H+ <=> propanal + CoA + NAD+ (best substrate) [Lan 2013]
Substrates and products in Salmonella enterica: substrate chain length specificity of the enzyme is C2-C12, overview [Lan 2013]
Cofactors in Salmonella enterica: NADH [Lan 2013]
KM in Salmonella enterica: 0.087 mM for butanoyl-CoA (recombinant enzyme, pH 7.15, 30°C) [Lan 2013]; 0.342 mM for acetyl-CoA (recombinant enzyme, pH 7.15, 30°C) [Lan 2013]
kcat in Salmonella enterica: 14.81 s-1 for acetyl-CoA (recombinant enzyme, pH 7.15, 30°C) [Lan 2013]; 25.38 s-1 for butanoyl-CoA (recombinant enzyme, pH 7.15, 30°C) [Lan 2013]
kcat/KM in Salmonella enterica: 43 mM-1 s-1 for acetyl-CoA (recombinant enzyme, pH 7.15, 30°C) [Lan 2013]; 292 mM-1 s-1 for butanoyl-CoA (recombinant enzyme, pH 7.15, 30°C) [Lan 2013]
Function in Salmonella enterica: metabolism (the oxygen sensitivity of CoA-acylating aldehyde dehydrogenase appears to be a key limiting factor for cyanobacteria to produce alcohols through the CoA-dependent route) [Lan 2013]
Variants in Salmonella enterica: design of a coenzyme A (CoA) dependent n-butanol biosynthesis pathway tailored to the metabolic physiology of the cyanobacterium Synechococcus elongatus PCC 7942 by incorporating an ATP driving force and a kinetically irreversible trap. Oxygen-sensitive CoA-acylating butyraldehyde dehydrogenase (Bldh) is exchanged for the oxygen-tolerant PduP from Salmonella enterica. Replacing Bldh with PduP in the n-butanol synthesis pathway results in n-butanol production to a cumulative titer of 404 mg/l with peak productivity of 51 mg/l per day, exceeding the base strain by 20fold. Anaerobic growth rescue of Escherichia coli strain JCL166 by overexpression of the Clostridium butanol pathway with different aldehyde dehydrogenases PduP [Lan 2013]
pH optimum in Salmonella enterica: 7.15 (assay at) [Lan 2013]
Temperature optimum in Salmonella enterica: 30 °C (assay at) [Lan 2013]
Oxidation stability in Salmonella enterica: the enzyme is oxygen-tolerant [Lan 2013]
Cloning in Salmonella enterica: gene pduP, recombinant expression in Escherichia coli strain JCL166, strain JCL166 cannot grow anaerobically unless complemented by an exogenous fermentation pathway such as n-butanol biosynthesis. Recombinant coexpression of PduP with the enzymes of the n-butanol synthesis pathway in Synechococcus elongatus strain PCC 7942 results in autotrophic n-butanol production. PduP from Salmonella enterica produces more ethanol than n-butanol [Lan 2013]
Names used in Salmonella enterica: CoA-acylating aldehyde dehydrogenase [Lan 2013]; coenzyme A-acylating aldehyde dehydrogenase [Lan 2013]; cf. EC 1.2.1.57 [Lan 2013]; PduP [Lan 2013]

Protein in Klebsiella pneumoniae: studied in [Lan 2013]
Natural substrates and products in Klebsiella pneumoniae: acetyl-CoA + NADH + H+ <=> acetaldehyde + CoA + NAD+ [Lan 2013]; butanoyl-CoA + NADH + H+ <=> butanal + CoA + NAD+ (high activity) [Lan 2013]; propanoyl-CoA + NADH + H+ <=> propanal + CoA + NAD+ (best substrate) [Lan 2013]
Substrates and products in Klebsiella pneumoniae: substrate chain length specificity of the enzyme is C2-C12, overview [Lan 2013]
Cofactors in Klebsiella pneumoniae: NADH [Lan 2013]
KM in Klebsiella pneumoniae: 0.056 mM for butanoyl-CoA (recombinant enzyme, pH 7.15, 30°C) [Lan 2013]; 0.181 mM for acetyl-CoA (recombinant enzyme, pH 7.15, 30°C) [Lan 2013]
kcat in Klebsiella pneumoniae: 4.63 s-1 for acetyl-CoA (recombinant enzyme, pH 7.15, 30°C) [Lan 2013]; 7.02 s-1 for butanoyl-CoA (recombinant enzyme, pH 7.15, 30°C) [Lan 2013]
kcat/KM in Klebsiella pneumoniae: 25 mM-1 s-1 for acetyl-CoA (recombinant enzyme, pH 7.15, 30°C) [Lan 2013]; 125 mM-1 s-1 for butanoyl-CoA (recombinant enzyme, pH 7.15, 30°C) [Lan 2013]
Specific activity in Klebsiella pneumoniae: 8.9 µmol/min/mg (with butanoyl-CoA, pH 7.15, 30°C) [Lan 2013]
pH optimum in Klebsiella pneumoniae: 7.15 (assay at) [Lan 2013]
Temperature optimum in Klebsiella pneumoniae: 30 °C (assay at) [Lan 2013]
Oxidation stability in Klebsiella pneumoniae: the enzyme is oxygen-tolerant [Lan 2013]
Cloning in Klebsiella pneumoniae: gene pduP, recombinant expression in Escherichia coli strain JCL166, strain JCL166 cannot grow anaerobically unless complemented by an exogenous fermentation pathway such as n-butanol biosynthesis. Recombinant coexpression of PduP with the enzymes of the n-butanol synthesis pathway in Synechococcus elongatus strain PCC 7942 results in autotrophic n-butanol production. PduP from Klebsiella pneumoniae produces more n-butanol than ethanol [Lan 2013]
Names used in Klebsiella pneumoniae: CoA-acylating aldehyde dehydrogenase [Lan 2013]; coenzyme A-acylating aldehyde dehydrogenase [Lan 2013]; PduP [Lan 2013]

Protein in Listeria monocytogenes M7: A0A0E0UUX4 [Lan 2013]
Natural substrates and products in Listeria monocytogenes M7: acetyl-CoA + NADH + H+ <=> acetaldehyde + CoA + NAD+ (low activity) [Lan 2013]; butanoyl-CoA + NADH + H+ <=> butanal + CoA + NAD+ [Lan 2013]; propanoyl-CoA + NADH + H+ <=> propanal + CoA + NAD+ (best substrate) [Lan 2013]
Substrates and products in Listeria monocytogenes M7: acetyl-CoA + NADH + H+ <=> acetaldehyde + CoA + NAD+ (preferred substrate) [Lan 2013]; substrate chain length specificity of the enzyme is C2-C12, overview [Lan 2013]

References:
[Baker 2009] Baker, P.; Pan, D.; Carere, J.; Rossi, A.; Wang, W.; Seah, S.Y.K. Characterization of an aldolase-dehydrogenase complex that exhibits substrate channeling in the polychlorinated biphenyls degradation pathway (2009), Biochemistry, 48, 6551-6558.
[Carere 2011] Carere, J.; Baker, P.; Seah, S.Y.K. Investigating the molecular determinants for substrate channeling in BphI-BphJ, an aldolase-dehydrogenase complex from the polychlorinated biphenyls degradation pathway (2011), Biochemistry, 50, 8407-8416.
[Baker 2012] Baker, P.; Hillis, C.; Carere, J.; Seah, S.Y.K. Protein-protein interactions and substrate channeling in orthologous and chimeric aldolase-dehydrogenase complexes (2012), Biochemistry, 51, 1942-1952.
[Lan 2013] Lan, E.; Ro, S.; Liao, J. Oxygen-tolerant coenzyme A-acylating aldehyde dehydrogenase facilitates efficient photosynthetic n-butanol biosynthesis in cyanobacteria (2013), Energy Environ. Sci., 6, 2672-2681 .